LLPS and signalling pathways in the cytoplasm of healthy liver cells and HCC cells
Liquid–liquid phase separation in hepatocellular carcinoma. Jianguo Xu, et al. Front Cell Dev Biol. 2024;12(NA). PMC11703843, F1

LLPS and signalling pathways in the cytoplasm of healthy liver cells and HCC cells. (A) In healthy liver cells, LLPS is involved in regulation of the cAMP-dependent pathway. In Hippo signalling pathway, the core kinases MST1/2 bind to Laforin, which then phosphorylate the transcription co-activators YAP and TAZ. Phosphorylated YAP/TAZ are sequestered in the cytoplasm and degraded, reducing their activity in promoting cell proliferation and growth. In the cAMP-dependent pathway, elevation of cAMP levels activates PKA. PKA then phosphorylates transcription factors CREB, ultimately regulating gene expression and cellular proliferation. In the MAPK/ERK pathway, TAB3 acts as an adaptor protein that recruits TAK1, facilitating its activation. Activated TAK1 then phosphorylates and activates downstream MAPK kinases, leading to the activation of ERK. (B) In HCC cells, LLPS regulates the transmission of three signalling pathways to regulate cell proliferation as follows. In the MAPK/ERK pathway, TAK1 forms liquid-like condensates with TAB3 to promote downstream signalling. In the cAMP-dependent pathway, the disputation of PKA/cAMP condensates disrupts cAMP compartmentation and leads to increased cell proliferation. In the Hippo signalling pathway, glycogen accumulates to form droplets, which promotes complex formation between Laforin and MST1/2, leading to tumourigenesis in a Yap-dependent manner (Red arrows in Figure 1B indicate changes compared to Figure 1A). Abbreviations: TLR5: Toll-Like Receptor 5, ATP: Adenosine Triphosphate, AMP: Cyclic Adenosine Monophosphate, PKA: Protein Kinase A, PIP2: Phosphatidylinositol 4,5-bisphosphate, IRAK1,2,4: Interleukin-1 Receptor-Associated Kinase 1, 2, 4, CREB: cAMP response element-binding protein, TRAF6: TNF Receptor-Associated Factor 6, TAK1: Transforming growth factor beta-Activated Kinase 1, MEK: Mitogen-activated protein kinase kinase, ERK: Extracellular signal-Regulated Kinases, MKK3: Mitogen-activated protein Kinase Kinase 3, MST1/2: Mammalian STE20-like protein kinase 1/2, LATS1/2: Large Tumor Suppressor kinase 1/2, YAP/TAZ: Yes-Associated Protein/Transcriptional coActivator with PDZ-binding motif, TEAD: TEA Domain transcription factor

Candidate Homo sapiens genes, from OCR of the figure and alias matching: FRMD6, IRAK4, IRAK1, IRAK2, TRAF6, TAB3, NDUFA13
